MNXR196952: reaction in the MetaNetX namespace

Reaction: (2E,4Z,6E)-5-formyl-2-hydroxy-8-oxoocta-2,4,6-trienoate = 2-hydroxy-3-[(1E)-3-oxoprop-1-en-1-yl]-2H-pyran-6-carboxylate
Mass and charge balanced.
Compounds:
- (2E,4Z,6E)-5-formyl-2-hydroxy-8-oxoocta-2,4,6-trienoate (MNXM1368549; seedM:cpd32004), C9H7O5, charge -1, SMILES O=C/C=C/C(C=O)C=CC(=O)C(=O)[O-]
- 2-hydroxy-3-[(1E)-3-oxoprop-1-en-1-yl]-2H-pyran-6-carboxylate (MNXM164131; metacycM:CPD-18132), C9H7O5, charge -1, SMILES O=C/C=C/C1=CC=C(C(=O)[O-])OC1O

The same reaction in each source database:
- ModelSEED rxn47666: (2E,4Z,6E)-5-formyl-2-hydroxy-8-oxoocta-2,4,6-trienoate = 2-hydroxy-3-[(1E)-3-oxoprop-1-en-1-yl]-2H-pyran-6-carboxylate
